Organism: Leptospira interrogans serogroup Icterohaemorrhagiae serovar Lai (strain 56601)

Sub-pathway: CoA from (R)-pantothenate
Step 1 of 5: Type III pantothenate kinase, gene coaX (LA_0833), UniProt Q8F7V9, EC 2.7.1.33
  (R)-pantothenate + ATP = (R)-4'-phosphopantothenate + ADP + H(+) [RHEA:16373]
  Cofactors: NH4(+), K(+)
  Location: Cytoplasm
  Function: Catalyzes the phosphorylation of pantothenate (Pan), the first step in CoA biosynthesis.
  Evidence for the pathway: by sequence model
Step 4 of 5: Phosphopantetheine adenylyltransferase, gene coaD (LA_4167), UniProt Q8EYP6, EC 2.7.7.3
  (R)-4'-phosphopantetheine + ATP + H(+) = 3'-dephospho-CoA + diphosphate [RHEA:19801]
  Cofactors: Mg(2+)
  Location: Cytoplasm
  Function: Reversibly transfers an adenylyl group from ATP to 4'-phosphopantetheine, yielding dephospho-CoA (dPCoA) and pyrophosphate.
  Evidence for the pathway: by sequence model
Step 5 of 5: Dephospho-CoA kinase, gene coaE (LA_3863), UniProt Q8EZJ0, EC 2.7.1.24
  3'-dephospho-CoA + ATP = ADP + CoA + H(+) [RHEA:18245]
  Location: Cytoplasm
  Evidence for the pathway: by sequence model

Pathway: coenzyme A biosynthesis (cofactor biosynthesis) in Leptospira interrogans serogroup Icterohaemorrhagiae serovar Lai (strain 56601).
